# TEK (TEK receptor tyrosine kinase)

Organism: Homo sapiens
Source: iPTMnet

Substrates (phosphorylation sites) (1):
- TEK (TEK receptor tyrosine kinase): Y1102 (HPRD); Y897 (HPRD); Y1108 (neXtProt); Y860 (neXtProt); Y992 (neXtProt); Y1102 (SIGNOR); Y1108 (SIGNOR); Y1102 (UniProt); Y1108 (UniProt); Y860 (UniProt); Y992 (UniProt); PMID 10521483, 9632797, 11080633, 11513602, 20973951, 14665640
